iECP_1309: Glycine and Serine Metabolism
Organism: Escherichia coli 536
14 reactions and 15 genes.

reaction | equation | compartment | EC | gene rule | PMID
DSERDHr: D-serine dehydrogenase | Nicotinamide adenine dinucleotide phosphate + D-Serine <=> 2-Aminomalonate semialdehyde + H+ + Nicotinamide adenine dinucleotide phosphate - reduced | cytosol | - | ECP_1523 | -
LSERDHr: L-serine dehydrogenase | Nicotinamide adenine dinucleotide phosphate + L-Serine <=> 2-Aminomalonate semialdehyde + H+ + Nicotinamide adenine dinucleotide phosphate - reduced | cytosol | 1.1.1.276 | ECP_1523 | -
GLYCK2: Glycerate kinase | ATP + (R)-Glycerate => D-Glycerate 2-phosphate + ADP + H+ | cytosol | 2.7.1.31, 2.7.1.165 | ECP_3214 | -
MTRPOX: N-methyltryptophan oxidase | N-Methyltryptophan + H2O + O2 => Formaldehyde + Hydrogen peroxide + L-Tryptophan | cytosol | 1.5.3.2 | ECP_1051 | -
PGCD: Phosphoglycerate dehydrogenase | 3-Phospho-D-glycerate + Nicotinamide adenine dinucleotide => 3-Phosphohydroxypyruvate + H+ + Nicotinamide adenine dinucleotide - reduced | cytosol | 1.1.1.95 | ECP_2905 | -
PSERT: Phosphoserine transaminase | 3-Phosphohydroxypyruvate + L-Glutamate => 2-Oxoglutarate + O-Phospho-L-serine | cytosol | 2.6.1.52 | ECP_0918 | -
PSP_L: Phosphoserine phosphatase (L-serine) | H2O + O-Phospho-L-serine => Phosphate + L-Serine | cytosol | 3.1.3.3 | ECP_4772 | -
GHMT2r: Glycine hydroxymethyltransferase, reversible | L-Serine + 5,6,7,8-Tetrahydrofolate <=> Glycine + H2O + 5,10-Methylenetetrahydrofolate | cytosol | 2.1.2.1 | ECP_2552 | -
GLYAT: Glycine C-acetyltransferase | Acetyl-CoA + Glycine <=> L-2-Amino-3-oxobutanoate + Coenzyme A | cytosol | 2.3.1.29, 2.3.1.37 | ECP_3718 | -
SERD_L: L-serine deaminase | L-Serine => Ammonium + Pyruvate | cytosol | 4.3.1.15, 4.3.1.19, 4.3.1.17 | ECP_3205 or ECP_1757 or sdaB or ECP_3908 | -
PSP_Lpp: Phospho-L-serine phosphatase (periplasmic) | H2O + O-Phospho-L-serine => Phosphate + L-Serine | periplasm | 3.1.3.3 | ECP_4283 | -
SARCOX: Sarcosine oxidase | H2O + O2 + Sarcosine => Formaldehyde + Glycine + Hydrogen peroxide | cytosol | 1.5.3.1 | ECP_1051 | -
SERD_D: D-serine deaminase | D-Serine => Ammonium + Pyruvate | cytosol | 4.3.1.18 | ECP_4590 | -
THRD: L-threonine dehydrogenase | Nicotinamide adenine dinucleotide + L-Threonine => L-2-Amino-3-oxobutanoate + H+ + Nicotinamide adenine dinucleotide - reduced | cytosol | 1.1.1.103 | ECP_3717 | -

Genes: ECP_1523, ECP_2552, ECP_3718, ECP_3214, ECP_1051, ECP_2905, ECP_0918, ECP_4772, ECP_4283, ECP_4590, ECP_3205, ECP_1757, sdaB, ECP_3908, ECP_3717